Limonene and pinene degradation (pathway)

ModelSEED model template for Gram-positive bacteria, version 7. Each reaction is followed by the functional roles that bring it into a model.

NAD + Perillyl alcohol <=> NADH + H+ + Perillaldehyde (rxn02772; conditional)
H2O + NAD + Perillaldehyde <=> NADH + 2 H+ + Perillic acid (rxn04234; conditional)
ATP + CoA + H+ + Perillic acid => ADP + Phosphate + Perillyl-CoA (rxn04235; gapfilling)
ATP + CoA + Perillic acid => PPi + AMP + Perillyl-CoA (rxn04236; gapfilling)
alpha-Pinene-oxide <=> cis-2-Methyl-5-isopropylhexa-2,5-dienal (rxn02837; conditional)
H2O + Perillyl-CoA <=> 2-Hydroxy-4-isopropenylcyclohexane-1-carboxyl-CoA (rxn04237; conditional)
H2O + 4-Isopropenyl-2-oxy-cyclohexanecarboxyl-CoA <=> H+ + 3-Isopropenylpimelyl-CoA (rxn04238; conditional)
(1R,4R)-Dihydrocarvone <=> (1S,4R)-Iso-dihydrocarvone (rxn04246; gapfilling)
(1R,4S)-Iso-dihydrocarvone <=> (1S,4S)-Dihydrocarvone (rxn04247; gapfilling)
NADH + O2 + H+ + (+)-Limonene => H2O + NAD + Limonene oxide (rxn04264; conditional)
H2O + Limonene oxide <=> Limonene-1,2-diol (rxn04034; conditional)
NADPH + O2 + (1S,4R)-1-Hydroxy-2-oxolimonene => H2O + NADP + (3R)-3-Isopropenyl-6-oxoheptanoate (rxn04266; conditional)
NADH + O2 + H+ + alpha-Pinene => H2O + NAD + alpha-Pinene-oxide (rxn04269; conditional)
H2O + NAD + cis-2-Methyl-5-isopropylhexa-2,5-dienal <=> NADH + 2 H+ + cis-2-Methyl-5-isopropylhexa-2,5-dienoic acid (rxn04270; conditional)
ATP + CoA + cis-2-Methyl-5-isopropylhexa-2,5-dienoic acid => PPi + AMP + cis-2-Methyl-5-isopropylhexa-2,5-dienoyl-CoA (rxn11668; conditional)
H2O + cis-2-Methyl-5-isopropylhexa-2,5-dienoyl-CoA <=> 3-Hydroxy-2,6-dimethyl-5-methylene-heptanoyl-CoA (rxn04274; conditional)
NAD + 3-Hydroxy-2,6-dimethyl-5-methylene-heptanoyl-CoA <=> NADH + H+ + 2,6-Dimethyl-5-methylene-3-oxo-heptanoyl-CoA (rxn04276; gapfilling)
CoA + 2,6-Dimethyl-5-methylene-3-oxo-heptanoyl-CoA <=> Propionyl-CoA + 3-Isopropylbut-3-enoyl-CoA (rxn04277; conditional)
H2O + 3-Isopropylbut-3-enoyl-CoA => CoA + 2 H+ + 3-Isopropylbut-3-enoic acid (rxn04278; conditional)
H2O + NAD + trans-2-Methyl-5-isopropylhexa-2,5-dienal <=> NADH + 2 H+ + trans-2-Methyl-5-isopropylhexa-2,5-dienoic acid (rxn04271; conditional)
ATP + CoA + trans-2-Methyl-5-isopropylhexa-2,5-dienoic acid => PPi + AMP + trans-2-Methyl-5-isopropylhexa-2,5-dienoyl-CoA (rxn11669; conditional)
H2O + trans-2-Methyl-5-isopropylhexa-2,5-dienoyl-CoA <=> 3-Hydroxy-2,6-dimethyl-5-methylene-heptanoyl-CoA (rxn04275; conditional)